Peptidoglycan biosynthesis in Clostridium perfringens (strain ATCC 13124 / DSM 756 / JCM 1290 / NCIMB 6125 / NCTC 8237 / Type A)

Class: Cell wall biogenesis

Member: Phospho-N-acetylmuramoyl-pentapeptide-transferase, gene mraY (CPF_2114), UniProt Q0TP97, EC 2.7.8.13
  UDP-N-acetyl-alpha-D-muramoyl-L-alanyl-gamma-D-glutamyl-meso-2,6-diaminopimeloyl-D-alanyl-D-alanine + di-trans,octa-cis-undecaprenyl phosphate = di-trans,octa-cis-undecaprenyl diphospho-N-acetyl-alpha-D-muramoyl-L-alanyl-D-glutamyl-meso-2,6-diaminopimeloyl-D-alanyl-D-alanine + UMP [RHEA:28386]
  Cofactors: Mg(2+)
  Location: Cell membrane; Multi-pass membrane protein
  Evidence for the pathway: by sequence model
Member: UDP-N-acetylenolpyruvoylglucosamine reductase, gene murB (CPF_0342), UniProt Q0TU88, EC 1.3.1.98
  UDP-N-acetyl-alpha-D-muramate + NADP(+) = UDP-N-acetyl-3-O-(1-carboxyvinyl)-alpha-D-glucosamine + NADPH + H(+) [RHEA:12248]
  Cofactors: FAD
  Location: Cytoplasm
  Function: Cell wall formation.
  Evidence for the pathway: by sequence model
Member: UDP-N-acetylmuramate--L-alanine ligase, gene murC (CPF_2816), UniProt Q0TMG0, EC 6.3.2.8
  UDP-N-acetyl-alpha-D-muramate + L-alanine + ATP = UDP-N-acetyl-alpha-D-muramoyl-L-alanine + ADP + phosphate + H(+) [RHEA:23372]
  Location: Cytoplasm
  Function: Cell wall formation.
  Evidence for the pathway: by sequence model
Member: UDP-N-acetylmuramoylalanine--D-glutamate ligase, gene murD (CPF_2774), UniProt Q0TMJ3, EC 6.3.2.9
  UDP-N-acetyl-alpha-D-muramoyl-L-alanine + D-glutamate + ATP = UDP-N-acetyl-alpha-D-muramoyl-L-alanyl-D-glutamate + ADP + phosphate + H(+) [RHEA:16429]
  Location: Cytoplasm
  Evidence for the pathway: by sequence model
Member: UDP-N-acetylglucosamine--N-acetylmuramyl-(pentapeptide) pyrophosphoryl-undecaprenol N-acetylglucosamine transferase, gene murG (CPF_2320), UniProt Q0TNP7, EC 2.4.1.227
  di-trans,octa-cis-undecaprenyl diphospho-N-acetyl-alpha-D-muramoyl-L-alanyl-D-glutamyl-meso-2,6-diaminopimeloyl-D-alanyl-D-alanine + UDP-N-acetyl-alpha-D-glucosamine = di-trans,octa-cis-undecaprenyl diphospho-[N-acetyl-alpha-D-glucosaminyl-(1->4)]-N-acetyl-alpha-D-muramoyl-L-alanyl-D-glutamyl-meso-2,6-diaminopimeloyl-D-alanyl-D-alanine + UDP + H(+) [RHEA:31227]
  Location: Cell membrane; Peripheral membrane protein; Cytoplasmic side
  Evidence for the pathway: by sequence model
Member: Glutamate racemase, gene murI (CPF_2893), UniProt Q0TM83, EC 5.1.1.3
  L-glutamate = D-glutamate [RHEA:12813]
  Function: Provides the (R)-glutamate required for cell wall biosynthesis.
  Evidence for the pathway: by sequence model
Member: Penicillin-binding protein 1A, gene pbpA (CPF_2218), UniProt Q0TNZ8, EC 2.4.99.28, 3.4.16.4
  [GlcNAc-(1->4)-Mur2Ac(oyl-L-Ala-gamma-D-Glu-L-Lys-D-Ala-D-Ala)](n)-di-trans,octa-cis-undecaprenyl diphosphate + beta-D-GlcNAc-(1->4)-Mur2Ac(oyl-L-Ala-gamma-D-Glu-L-Lys-D-Ala-D-Ala)-di-trans,octa-cis-undecaprenyl diphosphate = [GlcNAc-(1->4)-Mur2Ac(oyl-L-Ala-gamma-D-Glu-L-Lys-D-Ala-D-Ala)](n+1)-di-trans,octa-cis-undecaprenyl diphosphate + di-trans,octa-cis-undecaprenyl diphosphate + H(+) [RHEA:23708]
  Preferential cleavage: (Ac)2-L-Lys-D-Ala-|-D-Ala. Also transpeptidation of peptidyl-alanyl moieties that are N-acyl substituents of D-alanine.
  Location: Cell membrane; Single-pass type II membrane protein
